Relations of Homo sapiens TCP10L in Comparative Toxicogenomics Database, through Pathway Commons

TCP10L is affected by N-methyl-4-phenylpyridinium [PMID 24810058]; Resveratrol [PMID 23557933]; acrylamide [PMID 32763439]; aldehyde [PMID 25014914]; benzo[a]pyrene [PMID 27901495]; butanal [PMID 26079696]; copper(II) sulfate [PMID 19549813]; fonofos [PMID 22847954]; formaldehyde [PMID 27905399]; lead(0) [PMID 19921347]; parathion [PMID 22847954]; pentanal [PMID 26079696]; propanal [PMID 26079696]; sunitinib [PMID 31533062]; terbufos [PMID 22847954]; triclosan [PMID 30510588]; urethane [PMID 28818685]; valproic acid [PMID 29154799].